MNXR169255: reaction in the MetaNetX namespace

Reaction: NADH (MNXM10) + 11-oxo-(5Z,8Z,12E,14Z)-eicosatetraenoate (MNXM163102) + H(+) (MNXM1) = (11R)-hydroxy-(5Z,8Z,12E,14Z)-eicosatetraenoate (MNXM732977) + NAD(+) (MNXM8)
Mass and charge balanced.
Compounds:
- NADH (MNXM10; chebi:57945), C21H27N7O14P2, charge -2, SMILES NC(=O)C1=CN([C@@H]2O[C@H](COP(=O)([O-])OP(=O)([O-])OC[C@H]3O[C@@H](N4C=NC5=C4N=CN=C5N)[C@H](O)[C@@H]3O)[C@@H](O)[C@H]2O)C=CC1
- 11-oxo-(5Z,8Z,12E,14Z)-eicosatetraenoate (MNXM163102; chebi:90697), C20H29O3, charge -1, SMILES CCCCC/C=C\C=C\C(=O)C/C=C\C/C=C\CCCC(=O)[O-]
- H(+) (MNXM1; mnx:PROTON), H, charge 1, SMILES [H+]
- (11R)-hydroxy-(5Z,8Z,12E,14Z)-eicosatetraenoate (MNXM732977; chebi:78836), C20H31O3, charge -1, SMILES CCCCC/C=C\C=C\[C@H](O)C/C=C\C/C=C\CCCC(=O)[O-]
- NAD(+) (MNXM8; chebi:57540), C21H26N7O14P2, charge -1, SMILES NC(=O)C1=CC=C[N+]([C@@H]2O[C@H](COP(=O)([O-])OP(=O)([O-])OC[C@H]3O[C@@H](N4C=NC5=C4N=CN=C5N)[C@H](O)[C@@H]3O)[C@@H](O)[C@H]2O)=C1

The same reaction in each source database:
- Rhea 48640: (11R)-hydroxy-(5Z,8Z,12E,14Z)-eicosatetraenoate + NAD(+) = 11-oxo-(5Z,8Z,12E,14Z)-eicosatetraenoate + NADH + H(+)
